Data on one enzyme class from the literature (BRENDA) (part 2 of 2)
Reaction: S-adenosyl-L-methionine + Benzoate = S-adenosyl-L-homocysteine + methyl benzoate

Djavaheri, M.; Ma, L.; Klessig, D.F.; Mithoefer, A.; Gropp, G.; Borhan, H. Mimicking the host regulation of salicylic acid a virulence strategy by the clubroot pathogen Plasmodiophora brassicae (2019), Mol. Plant Microbe Interact., 32, 296-305 .
Organisms: Arabidopsis thaliana, Arabidopsis thaliana Col-0, Plasmodiophora brassicae
Natural substrates and products: S-adenosyl-L-methionine + benzoate -> methyl benzoate + S-adenosyl-L-homocysteine [Arabidopsis thaliana, Plasmodiophora brassicae, Arabidopsis thaliana Col-0]; S-adenosyl-L-methionine + salicylate -> methyl salicylate + S-adenosyl-L-homocysteine [Arabidopsis thaliana, Plasmodiophora brassicae, Arabidopsis thaliana Col-0]
Cofactors: S-adenosyl-L-methionine [Arabidopsis thaliana, Plasmodiophora brassicae]
Function: malfunction (AtBSMT1-overexpressing plants are not more susceptible than wild-type to either Plasmodiophora brassicae or Albugo candida. Transgenic Arabidopsis thaliana and Nicotiana tabacum plants overexpressing PbBSMT exhibit increased susceptibility to virulent Pseudomonas syringae pv. tomato DC3000 and virulent Pseudomonas syringae pv. tabaci, respectively. Gene-mediated resistance to DC3000/AvrRpt2 and tobacco mosaic virus (TMV) is also compromised in Arabidopsis thaliana and Nicotiana tabacum cv. Xanthi-nc plants overexpressing PbBSMT, respectively. Transient expression of PbBSMT or AtBSMT1 in lower leaves of Nicotiana tabacum Xanthi-nc results in systemic acquired resistance (SAR)-like enhanced resistance to TMV in the distal systemic leaves. The development of a PbBSMT-mediated SAR-like phenotype is also dependent on the MeSA esterase activity of NtSABP2 in the systemic leaves. Phenotypes, overview) [Arabidopsis thaliana]; malfunction (basal salicylic acid (SA) levels in Arabidopsis thaliana plants that constitutively overexpress PbBSMT compared with those in Arabidopsis wild-type Col-0 are reduced approximately 80% versus only a 50% reduction in plants overexpressing AtBSMT1. PbBSMT-overexpressing plants are more susceptible to Plasmodiophora brassicae than wild-type plants, they also are partially compromised in nonhost resistance to Albugo candida. In contrast, AtBSMT1-overexpressing plants are not more susceptible than wild-type to either Plasmodiophora brassicae or Albugo candida. Furthermore, transgenic Arabidopsis thaliana and Nicotiana tabacum plants overexpressing PbBSMT exhibit increased susceptibility to virulent Pseudomonas syringae pv. tomato DC3000 and virulent Pseudomonas syringae pv. tabaci, respectively. Gene-mediated resistance to DC3000/AvrRpt2 and tobacco mosaic virus (TMV) is also compromised in Arabidopsis thaliana and Nicotiana tabacum cv. Xanthi-nc plants overexpressing PbBSMT, respectively. Transient expression of PbBSMT or AtBSMT1 in lower leaves of Nicotiana tabacum cv. Xanthi-nc results in systemic acquired resistance (SAR)-like enhanced resistance to TMV in the distal systemic leaves. The development of a PbBSMT-mediated SAR-like phenotype is also dependent on the MeSA esterase activity of NtSABP2 in the systemic leaves. Phenotypes, overview) [Plasmodiophora brassicae]; physiological function (mimicking the host regulation of salicylic acid: a virulence strategy by the clubroot pathogen Plasmodiophora brassicae, overview. The plant hormone salicylic acid (SA) plays a critical role in defense against biotrophic pathogens, e.g. Plasmodiophora brassicae, which is an obligate pathogen of crucifer species and the causal agent of clubroot disease of canola (Brassica napus), encoding a protein with very limited homology to benzoic acid (BA)/SA-methyltransferase, designated PbBSMT. Enzyme PbBSMT is an effector, which is secreted by Plasmodiophora brassicae into its host plant to deplete pathogen-induced SA accumulation. Plasmodiophora brassicae uses PbBSMTto overcome SA-mediated defenses by converting SA into inactive methyl salicylate (MeSA). PbBSMT suppresses local defense and provide evidence that PbBSMT is much more effective than endogenous Arabidopsis thaliana host enzyme AtBSMT1 at suppressing the levels of SA and its associated effects. PbBSMT is much more effective than AtBSMT1 at both reducing endogenous and exogenous SA levels and at suppressing multiple levels of resistance, including nonhost and basal resistance as well as pattern-triggered immunity (PTI) and effector-triggered immunity (ETI)) [Plasmodiophora brassicae]; physiological function (mimicking the host regulation of salicylic acid: a virulence strategy by the clubroot pathogen Plasmodiophora brassicae, overview. The plant hormone salicylic acid (SA) plays a critical role in defense against biotrophic pathogens, e.g. Plasmodiophora brassicae, which is an obligate pathogen of crucifer species and the causal agent of clubroot disease of canola (Brassica napus). A pathogen salicylate methyltransferase, PbBSMT, suppresses local defense and provide evidence that PbBSMT is much more effective than endogenous Arabidopsis thaliana host methyltransferase enzyme AtBSMT1 at suppressing the levels of SA and its associated effects. PbBSMT is much more effective than AtBSMT1 at both reducing endogenous and exogenous SA levels and at suppressing multiple levels of resistance, including nonhost and basal resistance as well as pattern-triggered immunity (PTI) and effector-triggered immunity (ETI)) [Arabidopsis thaliana]
Localisation: chloroplast [Arabidopsis thaliana]; extracellular (the enzyme is secreted) [Plasmodiophora brassicae]
Source tissue: leaf [Arabidopsis thaliana]
Variants: an AtBSMT1 T-DNA knockout (AtBSMT1 KO, SALK_140496) is transformed by AtBSMT1 (Ask6) and PbBSMT (PsK5) and their susceptibility to clubroot is assessed. The infection rate is similar in the AtBSMT1 KO and AsK6 and comparable to that in wild-type. In contrast, PsK5 plants produce significantly larger galls than produced by the AtBSMT1 knockout [Arabidopsis thaliana, Plasmodiophora brassicae]
Subunits: PbBSMT has a salicylate- and an indole-3-acetic acid-binding domain [Plasmodiophora brassicae]
Cloning: gene BSMT, recombinant expression of 35S::PbBSMT in planta in Arabidopsis thaliana reduces salicylate (SA) levels and increases susceptibility to clubroot, Plasmodiophora brassicae [Plasmodiophora brassicae]

Bulman, S.; Richter, F.; Marschollek, S.; Benade, F.; Juelke, S.; Ludwig-Mueller, J. Arabidopsis thaliana expressing PbBSMT, a gene encoding a SABATH-type methyltransferase from the plant pathogenic protist Plasmodiophora brassicae, show leaf chlorosis and altered host susceptibility (2019), Plant Biol., 21 Suppl 1, 120-130 .
Organisms: Plasmodiophora brassicae
Natural substrates and products: S-adenosyl-L-methionine + benzoate -> methyl benzoate + S-adenosyl-L-homocysteine; S-adenosyl-L-methionine + salicylate -> methyl salicylate + S-adenosyl-L-homocysteine
Substrates and products: S-adenosyl-L-methionine + anthranilate -> methyl anthranilate + S-adenosyl-L-homocysteine
Cofactors: S-adenosyl-L-methionine
Function: malfunction (recombinant BSMT enzyme expression in Arabidopsis thaliana under the control of a dexamethasone-inducible promoter leads to chlorosis and altered host susceptibility. Transcription of PbBSMT is associated with: (1) strong leaf phenotypes from anthocyanin accumulation and chlorosis followed by browning, (2) increased plant susceptibility after infection with Plasmodiophora brassicae that is manifested as more yellow leaves and reduced growth of upper plant parts, and (3) induced transgenic plants are not able to support large galls and had a brownish appearance of some clubs. Microarray data indicate that chlorophyll loss is accompanied by reduced transcription of genes involved in photosynthesis, while genes encoding glucose metabolism, mitochondrial functions and cell wall synthesis are upregulated. Phenotype overview); physiological function (the plant pathogenic protist Plasmodiophora brassicae causes clubroot disease of Brassicaceae. The biotrophic organism can downregulate plant defence responses via its salicylic acid methyltransferase. The enzyme is involved in attenuation of host defence responses in the roots by metabolising a plant defence signal. Role for the methylation of salicylic acid in attenuating plant defence response in infected roots as a strategy for intracellular parasitism. Salicylic acid (SA) is a plant defence hormone that acts as a prominent signal in response to biotrophic pathogens)
Cloning: gene BSMT, cloning in Escherichia coli, Arabidopsis thaliana plants are transformed using the floral dip method via Agrobacterium tumefaciens AGL1, recombinant BSMT enzyme expression in Arabidopsis thaliana under the control of a dexamethasone-inducible promoter leading to chlorosis and altered host susceptibility, induced transgenic plants are not able to support large galls and have a brownish appearance of some clubs. The methylester of SA (MeSA) is transported from clubbed Arabidopsis roots to leaves, as shown using heavy isotope-labelled MeSA, and is emitted only from leaves of infected plants, semi- and quantitative RT-PCR expression analysis

Han, X.; Yang, Q.; Liu, Y.; Yang, Z.; Wang, X.; Zeng, Q.; Yang, H. Evolution and function of the Populus SABATH family reveal that a single amino acid change results in a substrate switch (2018), Plant Cell Physiol., 59, 392-403 .
Organisms: Populus trichocarpa
Natural substrates and products: S-adenosyl-L-methionine + benzoate -> methyl benzoate + S-adenosyl-L-homocysteine; S-adenosyl-L-methionine + salicylate -> methyl salicylate + S-adenosyl-L-homocysteine
Substrates and products: enzyme PtSABATH24 has a wide substrate spectrum, exhibiting enzymatic activity towards eight of the substrates tested, i.e. indole-3-acetic acid, benzoic acid, salicylic acid, vanillic acid, farnesoic acid, nicotinic acid, coumalic acid, and trans-cinnamic acid, with the highest enzymatic activity towards benzoic acid. Compared with other Populus SABATH proteins, PtSABATH24 shows at least 42.5fold higher enzymatic activity towards benzoic acid
Cofactors: S-adenosyl-L-methionine
Specific activity: 56.97 µmol/min/mg (recombinant wild-type PtSABATH24 with benzoic acid, pH 7.4, 25°C)
Function: evolution (the enzyme belongs to the SABATH family, phylogenetic analysis and tree, detailed overview. Twenty-eight Populus SABATH genes are divided into three classes with distinct divergences in their gene structure, expression responses to abiotic stressors and enzymatic properties of encoded proteins. Populus class I SABATH proteins convert indole-3-acetic acid (IAA) to methyl-IAA, class II SABATH proteins convert benzoic acid (BA) and salicylic acid (SA) to methyl-BA and methyl-SA, while class III SABATH proteins convert farnesoic acid (FA) to methyl-FA. For Populus class II SABATH proteins, both forward and reverse mutagenesis studies show that a single amino acid switch between PtSABATH4 and PtSABATH24 results in substrate switch. Of the Populus SABATH class II proteins, PtSABATH4 and 24 show the highest activity towards SA and BA, respectively); malfunction (for Populus class II SABATH proteins, both forward and reverse mutagenesis studies show that a single amino acid switch between PtSABATH4 and PtSABATH24 results in substrate switch. Mutation of His157 of PtSABATH24 to a methionine residue also results in a switch from a preference for BA over SA in wild-type PtSABATH24 to a preference for SA over BA in the H157M mutant. The mutation M156H in PtSBATH4 (EC 2.1.1.274) results in a switch from a preference for salicylic acid (SA) over benzoic acid (BA) in wild-type PtSABATH4 to a preference for BA over SA in the M156H mutant); metabolism (expression patterns of Populus SABATH genes under normal growth conditions and abiotic stress, overview)
Variants: H157M (site-directed mutagenesis, this mutation results in a switch from a preference for benzoic acid (BA) over salicylic acid (SA) in wild-type PtSABATH24 to a preference for SA over BA in the H157M mutant)
pH optimum: 7.4 (assay at)
Temperature optimum: 25 °C (assay at)
Cloning: gene SABATH24, DNA and amino acid sequence determination and analysis, sequence comparisons and phylogenetic analysis, overview, recombinant expression of His-tagged wild-type and mutant enzymes in Escherichia coli strain BL21(DE3)
Purification: recombinant His-tagged wild-type and mutant enzymes from Escherichia coli strain BL21(DE3) by nickel affinity chromatography

Enzyme: EC 2.1.1.273: benzoate O-methyltransferase.
Djavaheri 2019, Protein: BSMT1 (Q6XMI3) [Arabidopsis thaliana, Arabidopsis thaliana Col-0]; BSMT (R4I7S9) [Plasmodiophora brassicae]
Djavaheri 2019, Names used: BSMT [Arabidopsis thaliana, Plasmodiophora brassicae]; see also EC 2.1.1.274 [Arabidopsis thaliana, Plasmodiophora brassicae]
Bulman 2019, Protein: BSMT (R4I7S9)
Bulman 2019, Names used: benzoate-salicylate methyltransferase; benzoic acid/salicylic acid methyltransferase (UniProt); BSMT; see also EC 2.1.1.274; PbBSMT methyltransferase
Han 2018, Protein: SABATH24 (B9IPD3)
Han 2018, Names used: class II SABATH protein; see also EC 2.1.1.274; PtSABATH24; S-adenosyl-L-methionine:salicylic acid carboxyl methyltransferase (UniProt); SABATH methyltransferase 4 (UniProt); SABATH24